Curated chemical-gene interactions, Comparative Toxicogenomics Database
Organism: Mus musculus

Interactions in context:
- the compound analog inhibits the reaction [Lipopolysaccharides results in increased secretion of IL1B protein] (PMID 28814068)
- the compound analog inhibits the reaction [Particulate Matter results in increased secretion of IL1B protein] (PMID 28814068)
- the compound analog inhibits the reaction [Tobacco Smoke Pollution analog results in increased secretion of IL1B protein] (PMID 28814068)
- the compound analog inhibits the reaction [Vehicle Emissions results in increased secretion of IL1B protein] (PMID 28814068)

Compound: tyrosyl-valyl-alanyl-aspartic acid fluoromethyl ketone (MeSH C425776)
